Curated chemical-gene interactions, Comparative Toxicogenomics Database (part 11 of 20)
Organism: Mus musculus

- [ovalbumin-alum co-treated with the compound] results in decreased expression of MIR296 (PMID 36508822)
- [the compound co-treated with Dibutyl Phthalate co-treated with butylbenzyl phthalate co-treated with 4-nonylphenol co-treated with 4-tert-octylphenol] results in decreased expression of MIR3085 (PMID 30698749)
- [the compound co-treated with Dibutyl Phthalate co-treated with butylbenzyl phthalate co-treated with 4-nonylphenol co-treated with 4-tert-octylphenol] results in decreased expression of MIR3085 mRNA (PMID 28611354)
- [the compound co-treated with Dibutyl Phthalate co-treated with butylbenzyl phthalate co-treated with 4-nonylphenol co-treated with 4-tert-octylphenol] results in decreased expression of MIR3085 mRNA alternative form (PMID 28611354)
- [the compound co-treated with Dibutyl Phthalate co-treated with butylbenzyl phthalate co-treated with 4-nonylphenol co-treated with 4-tert-octylphenol] results in decreased expression of MIR320 (PMID 30698749)
- [the compound co-treated with Dibutyl Phthalate co-treated with butylbenzyl phthalate co-treated with 4-nonylphenol co-treated with 4-tert-octylphenol] results in decreased expression of MIR339 (PMID 30698749)
- [ovalbumin-alum co-treated with the compound] results in decreased expression of MIR3473E (PMID 36508822)
- [the compound co-treated with Dibutyl Phthalate co-treated with butylbenzyl phthalate co-treated with 4-nonylphenol co-treated with 4-tert-octylphenol] results in increased expression of MIR34B mRNA (PMID 28611354)
- [the compound co-treated with Dibutyl Phthalate co-treated with butylbenzyl phthalate co-treated with nonylphenol co-treated with octylphenol] results in increased expression of and results in increased cleavage of MIR378A (PMID 33086190)
- [the compound co-treated with Dibutyl Phthalate co-treated with butylbenzyl phthalate co-treated with 4-nonylphenol co-treated with 4-tert-octylphenol] results in decreased expression of MIR378B mRNA (PMID 28611354)
- [the compound co-treated with Dibutyl Phthalate co-treated with butylbenzyl phthalate co-treated with 4-nonylphenol co-treated with 4-tert-octylphenol] results in decreased expression of MIR382 mRNA (PMID 28611354)
- [ovalbumin-alum co-treated with the compound] results in decreased expression of MIR3968 (PMID 36508822)
- [ovalbumin-alum co-treated with the compound] results in increased expression of MIR448 (PMID 36508822)
- [ovalbumin-alum co-treated with the compound] results in decreased expression of MIR467A-1 (PMID 36508822)
- [ovalbumin-alum co-treated with the compound] results in decreased expression of MIR467D (PMID 36508822)
- [ovalbumin-alum co-treated with the compound] results in increased expression of MIR494 (PMID 36508822)
- [the compound co-treated with Dibutyl Phthalate co-treated with butylbenzyl phthalate co-treated with 4-nonylphenol co-treated with 4-tert-octylphenol] results in decreased expression of MIR500 (PMID 30698749)
- [the compound co-treated with Dibutyl Phthalate co-treated with butylbenzyl phthalate co-treated with 4-nonylphenol co-treated with 4-tert-octylphenol] results in decreased expression of MIR501 (PMID 30698749)
- [the compound co-treated with Dibutyl Phthalate co-treated with butylbenzyl phthalate co-treated with nonylphenol co-treated with octylphenol] results in increased expression of and results in increased cleavage of MIR503 (PMID 33086190)
- [ovalbumin-alum co-treated with the compound] results in decreased expression of MIR6238 (PMID 36508822)
- [ovalbumin-alum co-treated with the compound] results in decreased expression of MIR6538 (PMID 36508822)
- [ovalbumin-alum co-treated with the compound] results in decreased expression of MIR690 (PMID 36508822)
- the compound results in decreased methylation of and results in decreased expression of MIR6921 mRNA (PMID 34120004)
- the compound results in increased methylation of and results in decreased expression of MIR692-2 mRNA (PMID 34120004)
- [ovalbumin-alum co-treated with the compound] results in decreased expression of MIR708 (PMID 36508822)
- [the compound co-treated with Dibutyl Phthalate co-treated with butylbenzyl phthalate co-treated with 4-nonylphenol co-treated with 4-tert-octylphenol] results in decreased expression of MIR7217 (PMID 30698749)
- [the compound co-treated with Dibutyl Phthalate co-treated with butylbenzyl phthalate co-treated with 4-nonylphenol co-treated with 4-tert-octylphenol] results in increased expression of MIR7686 mRNA (PMID 28611354)
- [ovalbumin-alum co-treated with the compound] results in increased expression of MIR7B (PMID 36508822)
- the compound results in decreased methylation of and results in increased expression of MIR8119 mRNA (PMID 34120004)
- [the compound co-treated with Dibutyl Phthalate co-treated with butylbenzyl phthalate co-treated with 4-nonylphenol co-treated with 4-tert-octylphenol] results in decreased expression of MIR871 (PMID 30698749)
- [ovalbumin-alum co-treated with the compound] results in increased expression of MIR874 (PMID 36508822)
- [the compound co-treated with Dibutyl Phthalate co-treated with butylbenzyl phthalate co-treated with 4-nonylphenol co-treated with 4-tert-octylphenol] results in decreased expression of MIR878 (PMID 30698749)
- [the compound co-treated with Dibutyl Phthalate co-treated with butylbenzyl phthalate co-treated with 4-nonylphenol co-treated with 4-tert-octylphenol] results in decreased expression of MIR883A (PMID 30698749)
- [the compound co-treated with Dibutyl Phthalate co-treated with butylbenzyl phthalate co-treated with 4-nonylphenol co-treated with 4-tert-octylphenol] results in decreased expression of MIR883B (PMID 30698749)
- [ovalbumin-alum co-treated with the compound] results in increased expression of MIR92B (PMID 36508822)
- MIR93 inhibits the reaction [the compound results in decreased expression of SYN1 protein] (PMID 37302538)
- MIR93 inhibits the reaction [the compound results in increased expression of TNFAIP1 protein] (PMID 37302538)
- [the compound co-treated with Dibutyl Phthalate co-treated with butylbenzyl phthalate co-treated with nonylphenol co-treated with octylphenol] results in increased expression of and results in increased cleavage of MIR96 (PMID 33086190)
- PPARA protein inhibits the reaction [the compound results in decreased expression of MIX23 mRNA] (PMID 19850644)
- [diethyl phthalate co-treated with the compound co-treated with diisononyl phthalate co-treated with Dibutyl Phthalate co-treated with diisobutyl phthalate co-treated with butylbenzyl phthalate] results in increased expression of MKI67 protein (PMID 40323316)
- [diethyl phthalate co-treated with the compound co-treated with diisononyl phthalate co-treated with Dibutyl Phthalate co-treated with diisobutyl phthalate co-treated with butylbenzyl phthalate] affects the expression of MLXIPL mRNA (PMID 39150890)
- PPARA protein inhibits the reaction [the compound results in decreased expression of MMADHC mRNA] (PMID 19850644)
- PPARA protein promotes the reaction [the compound results in increased expression of MMD mRNA] (PMID 19850644)
- [diethyl phthalate co-treated with the compound co-treated with diisononyl phthalate co-treated with Dibutyl Phthalate co-treated with diisobutyl phthalate co-treated with butylbenzyl phthalate] affects the expression of MME mRNA (PMID 39150890)
- the compound promotes the reaction [Dietary Fats results in increased expression of MMP12 mRNA] (PMID 34303773)
- PPARA protein promotes the reaction [the compound results in decreased expression of MOB3B mRNA] (PMID 19850644)
- PPARA protein promotes the reaction [the compound results in increased expression of MOGAT1 mRNA] (PMID 19850644)
- [the compound co-treated with Dibutyl Phthalate co-treated with butylbenzyl phthalate co-treated with 4-nonylphenol co-treated with 4-tert-octylphenol] results in increased expression of MPI mRNA (PMID 30698749)
- PPARA protein promotes the reaction [the compound results in increased expression of MPP1 mRNA] (PMID 19850644)
- [diethyl phthalate co-treated with the compound co-treated with diisononyl phthalate co-treated with Dibutyl Phthalate co-treated with diisobutyl phthalate co-treated with butylbenzyl phthalate] affects the expression of MPP2 mRNA (PMID 39150890)
- PPARA protein promotes the reaction [the compound results in decreased expression of MPPE1 mRNA] (PMID 19850644)
- the compound inhibits the reaction [[Streptozocin co-treated with Dietary Fats] results in increased expression of MPPED1 mRNA] (PMID 33484791)
- [diethyl phthalate co-treated with the compound co-treated with diisononyl phthalate co-treated with Dibutyl Phthalate co-treated with diisobutyl phthalate co-treated with butylbenzyl phthalate] affects the expression of MPZL2 mRNA (PMID 39150890)
- [diethyl phthalate co-treated with the compound co-treated with diisononyl phthalate co-treated with Dibutyl Phthalate co-treated with diisobutyl phthalate co-treated with butylbenzyl phthalate] affects the expression of MRGBP mRNA (PMID 39150890)
- [Streptozocin co-treated with Dietary Fats co-treated with the compound] results in increased expression of MROH6 mRNA (PMID 33484791)
- [diethyl phthalate co-treated with the compound co-treated with diisononyl phthalate co-treated with Dibutyl Phthalate co-treated with diisobutyl phthalate co-treated with butylbenzyl phthalate] affects the expression of MRPL1 mRNA (PMID 39150890)
- PPARA protein promotes the reaction [the compound results in increased expression of MRPL15 mRNA] (PMID 19850644)
- PPARA protein promotes the reaction [the compound results in increased expression of MRPL54 mRNA] (PMID 19850644)
- PPARA protein promotes the reaction [the compound results in increased expression of MRPS18A mRNA] (PMID 19850644)
- the compound inhibits the reaction [[Streptozocin co-treated with Dietary Fats] results in increased expression of MS4A3 mRNA] (PMID 33484791)
- PPARA protein inhibits the reaction [the compound results in increased expression of MSMO1 mRNA] (PMID 19850644)
- PPARA protein promotes the reaction [the compound results in increased expression of MT2 mRNA] (PMID 19850644)
- the compound inhibits the reaction [[Streptozocin co-treated with Dietary Fats] results in increased expression of MT3 mRNA] (PMID 33484791)
- [the compound co-treated with Streptozocin] results in decreased phosphorylation of MTOR protein (PMID 31606821)
- the compound promotes the reaction [[Streptozocin co-treated with Dietary Fats] results in decreased phosphorylation of MTOR protein] (PMID 33484791)
- [diethyl phthalate co-treated with the compound co-treated with diisononyl phthalate co-treated with Dibutyl Phthalate co-treated with diisobutyl phthalate co-treated with butylbenzyl phthalate] affects the expression of MTSS2 mRNA (PMID 39150890)
- [Dietary Sucrose co-treated with Dietary Fats co-treated with bisphenol A co-treated with the compound co-treated with Tetrachlorodibenzodioxin co-treated with 2,4,5,2',4',5'-hexachlorobiphenyl] results in increased expression of MTTP mRNA (PMID 30722647)
- [diethyl phthalate co-treated with the compound co-treated with diisononyl phthalate co-treated with Dibutyl Phthalate co-treated with diisobutyl phthalate co-treated with butylbenzyl phthalate] affects the expression of MTUS1 mRNA (PMID 39150890)
- [diethyl phthalate co-treated with the compound co-treated with diisononyl phthalate co-treated with Dibutyl Phthalate co-treated with diisobutyl phthalate co-treated with butylbenzyl phthalate] results in increased expression of MUC1 mRNA (PMID 40323316)
- [bisphenol A co-treated with the compound co-treated with Dibutyl Phthalate co-treated with butylbenzyl phthalate co-treated with diethyl phthalate co-treated with di-n-octyl phthalate co-treated with diisodecyl phthalate co-treated with diisononyl phthalate] results in increased expression of MVD mRNA (PMID 35739755)
- [Tetrachlorodibenzodioxin co-treated with 2,4,5,2',4',5'-hexachlorobiphenyl co-treated with the compound co-treated with bisphenol A] results in decreased expression of MVD mRNA (PMID 28433925)
- [Tetrachlorodibenzodioxin co-treated with 2,4,5,2',4',5'-hexachlorobiphenyl co-treated with the compound co-treated with bisphenol A] results in decreased expression of MVK mRNA (PMID 28433925)
- PPARA protein promotes the reaction [the compound results in increased expression of MVP mRNA] (PMID 19850644)
- PPARA protein promotes the reaction [the compound results in decreased expression of MYLK mRNA] (PMID 19850644)
- [diethyl phthalate co-treated with the compound co-treated with diisononyl phthalate co-treated with Dibutyl Phthalate co-treated with diisobutyl phthalate co-treated with butylbenzyl phthalate] affects the expression of MYO10 mRNA (PMID 39150890)
- the compound results in decreased methylation of and results in decreased expression of MYORG mRNA (PMID 34120004)
- [diethyl phthalate co-treated with the compound co-treated with diisononyl phthalate co-treated with Dibutyl Phthalate co-treated with diisobutyl phthalate co-treated with butylbenzyl phthalate] affects the expression of NAB2 mRNA (PMID 39150890)
- PPARA protein promotes the reaction [the compound results in decreased expression of NAB2 mRNA] (PMID 19850644)
- [diethyl phthalate co-treated with the compound co-treated with diisononyl phthalate co-treated with Dibutyl Phthalate co-treated with diisobutyl phthalate co-treated with butylbenzyl phthalate] affects the expression of NACAD mRNA (PMID 39150890)
- PPARA protein inhibits the reaction [the compound results in decreased expression of NAE1 mRNA] (PMID 19850644)
- [diethyl phthalate co-treated with the compound co-treated with diisononyl phthalate co-treated with Dibutyl Phthalate co-treated with diisobutyl phthalate co-treated with butylbenzyl phthalate] affects the expression of NAIP1 mRNA (PMID 39150890)
- PPARA protein inhibits the reaction [the compound results in decreased expression of NAT8 mRNA] (PMID 19850644)
- the compound results in increased methylation of and results in increased expression of NAT8L mRNA (PMID 34120004)
- [diethyl phthalate co-treated with the compound co-treated with diisononyl phthalate co-treated with Dibutyl Phthalate co-treated with diisobutyl phthalate co-treated with butylbenzyl phthalate] affects the expression of NCALD mRNA (PMID 39150890)
- [diethyl phthalate co-treated with the compound co-treated with diisononyl phthalate co-treated with Dibutyl Phthalate co-treated with diisobutyl phthalate co-treated with butylbenzyl phthalate] affects the expression of NCEH1 mRNA (PMID 39150890)
- [bisphenol A co-treated with the compound co-treated with Dibutyl Phthalate co-treated with butylbenzyl phthalate co-treated with diethyl phthalate co-treated with di-n-octyl phthalate co-treated with diisodecyl phthalate co-treated with diisononyl phthalate] results in increased expression of NCF1 mRNA (PMID 35739755)
- [diethyl phthalate co-treated with the compound co-treated with diisononyl phthalate co-treated with Dibutyl Phthalate co-treated with diisobutyl phthalate co-treated with butylbenzyl phthalate] affects the expression of NCS1 mRNA (PMID 39150890)
- [diethyl phthalate co-treated with the compound co-treated with diisononyl phthalate co-treated with Dibutyl Phthalate co-treated with diisobutyl phthalate co-treated with butylbenzyl phthalate] affects the expression of NDN mRNA (PMID 39150890)
- the compound results in increased methylation of and results in decreased expression of NDST1 mRNA (PMID 34120004)
- PPARA protein inhibits the reaction [the compound results in decreased expression of NDUFA13 mRNA] (PMID 19850644)
- PPARA protein promotes the reaction [the compound results in increased expression of NDUFA3 mRNA] (PMID 19850644)
- PPARA protein promotes the reaction [the compound results in increased expression of NDUFAF2 mRNA] (PMID 19850644)
- PPARA protein inhibits the reaction [the compound results in decreased expression of NDUFB2 mRNA] (PMID 19850644)
- [diethyl phthalate co-treated with the compound co-treated with diisononyl phthalate co-treated with Dibutyl Phthalate co-treated with diisobutyl phthalate co-treated with butylbenzyl phthalate] affects the expression of NDUFS1 mRNA (PMID 39150890)
- PPARA protein promotes the reaction [the compound results in decreased expression of NECAB1 mRNA] (PMID 19850644)
- [bisphenol A co-treated with the compound co-treated with diethyl phthalate co-treated with diisononyl phthalate co-treated with di-n-octyl phthalate co-treated with Dibutyl Phthalate co-treated with butylbenzyl phthalate co-treated with diisodecyl phthalate] results in decreased expression of NFE2L2 mRNA (PMID 37364641)
- the compound results in increased expression of and results in increased localization of NFE2L2 protein (PMID 36696656)
- [diethyl phthalate co-treated with Dibutyl Phthalate co-treated with diisobutyl phthalate co-treated with the compound co-treated with butylbenzyl phthalate co-treated with diisononyl phthalate] results in increased expression of NFE2L2 mRNA (PMID 37021957)
- [diethyl phthalate co-treated with the compound co-treated with diisononyl phthalate co-treated with Dibutyl Phthalate co-treated with diisobutyl phthalate co-treated with butylbenzyl phthalate] affects the expression of NFE2L2 mRNA (PMID 39150890)
- Lycopene inhibits the reaction [the compound results in increased expression of NFE2L2 mRNA] (PMID 35917956, 36610486)
- Lycopene inhibits the reaction [the compound results in increased expression of NFE2L2 protein] (PMID 35917956, 36610486)
- [diethyl phthalate co-treated with the compound co-treated with diisononyl phthalate co-treated with Dibutyl Phthalate co-treated with diisobutyl phthalate co-treated with butylbenzyl phthalate] affects the expression of NFE2L3 mRNA (PMID 39150890)
- PPARA protein promotes the reaction [the compound results in decreased expression of NFIA mRNA] (PMID 19850644)
- [the compound co-treated with OVAL protein] results in increased expression of NGF mRNA (PMID 23148021)
- PPARA protein inhibits the reaction [the compound results in increased expression of NIPSNAP3A mRNA] (PMID 19850644)
- [Streptozocin co-treated with the compound] results in decreased expression of NKAIN4 mRNA (PMID 31606821)
- PPARA protein promotes the reaction [the compound results in increased expression of NLN mRNA] (PMID 19850644)
- [Streptozocin co-treated with the compound] results in decreased expression of NLRP1B mRNA (PMID 31606821)
- 4-methyl-N1-(3-phenylpropyl)benzene-1,2-diamine inhibits the reaction [the compound results in increased expression of NLRP3 protein] (PMID 36774801)
- Lycopene inhibits the reaction [the compound results in increased expression of NLRP3 protein] (PMID 36610486)
- [the compound co-treated with Dibutyl Phthalate co-treated with butylbenzyl phthalate co-treated with 4-nonylphenol co-treated with 4-tert-octylphenol] results in increased expression of NME2 mRNA (PMID 30698749)
- [diethyl phthalate co-treated with the compound co-treated with diisononyl phthalate co-treated with Dibutyl Phthalate co-treated with diisobutyl phthalate co-treated with butylbenzyl phthalate] affects the expression of NMRK1 mRNA (PMID 39150890)
- [diethyl phthalate co-treated with the compound co-treated with diisononyl phthalate co-treated with Dibutyl Phthalate co-treated with diisobutyl phthalate co-treated with butylbenzyl phthalate] affects the expression of NNAT mRNA (PMID 39150890)
- the compound results in increased methylation of and results in decreased expression of NNMT mRNA (PMID 34120004)
- PDE3A mRNA promotes the reaction [the compound results in decreased expression of NOBOX mRNA] (PMID 33234378)
- [Tetrachlorodibenzodioxin co-treated with 2,4,5,2',4',5'-hexachlorobiphenyl co-treated with the compound co-treated with bisphenol A] results in increased expression of NOCT mRNA (PMID 28433925)
- [diethyl phthalate co-treated with the compound co-treated with diisononyl phthalate co-treated with Dibutyl Phthalate co-treated with diisobutyl phthalate co-treated with butylbenzyl phthalate] affects the expression of NOL4 mRNA (PMID 39150890)
- [Streptozocin co-treated with the compound] results in decreased expression of NOS1 mRNA (PMID 31606821)
- the compound inhibits the reaction [[Streptozocin co-treated with Dietary Fats] results in increased expression of NOS2 mRNA] (PMID 33484791)
- [diethyl phthalate co-treated with the compound co-treated with diisononyl phthalate co-treated with Dibutyl Phthalate co-treated with diisobutyl phthalate co-treated with butylbenzyl phthalate] affects the expression of NOS2 mRNA (PMID 39150890)
- the compound results in increased methylation of and results in decreased expression of NOTCH3 mRNA (PMID 34120004)
- [diethyl phthalate co-treated with the compound co-treated with diisononyl phthalate co-treated with Dibutyl Phthalate co-treated with diisobutyl phthalate co-treated with butylbenzyl phthalate] affects the expression of NOTCH4 mRNA (PMID 39150890)
- [Tetrachlorodibenzodioxin co-treated with 2,4,5,2',4',5'-hexachlorobiphenyl co-treated with the compound co-treated with bisphenol A] results in increased expression of NPC1 mRNA (PMID 28433925)
- [Dietary Sucrose co-treated with Dietary Fats co-treated with bisphenol A co-treated with the compound co-treated with Tetrachlorodibenzodioxin co-treated with 2,4,5,2',4',5'-hexachlorobiphenyl] results in decreased expression of NPC1L1 mRNA (PMID 30722647)
- XAV939 inhibits the reaction [the compound results in decreased expression of NPHS1 mRNA] (PMID 39515621)
- XAV939 inhibits the reaction [the compound results in decreased expression of NPHS1 protein] (PMID 39515621)
- [diethyl phthalate co-treated with the compound co-treated with diisononyl phthalate co-treated with Dibutyl Phthalate co-treated with diisobutyl phthalate co-treated with butylbenzyl phthalate] affects the expression of NPL mRNA (PMID 39150890)
- Lycopene inhibits the reaction [the compound results in increased expression of NQO1 mRNA] (PMID 35917956)
- Lycopene inhibits the reaction [the compound results in increased expression of NQO1 protein] (PMID 36610486)
- [Tetrachlorodibenzodioxin co-treated with bisphenol A co-treated with 2,4,5,2',4',5'-hexachlorobiphenyl co-treated with the compound co-treated with Dietary Fats] results in decreased expression of NQO1 mRNA (PMID 23756648)
- [Tetrachlorodibenzodioxin co-treated with 2,4,5,2',4',5'-hexachlorobiphenyl co-treated with the compound co-treated with bisphenol A] results in decreased expression of NQO2 mRNA (PMID 28433925)
- [Tetrachlorodibenzodioxin co-treated with 2,4,5,2',4',5'-hexachlorobiphenyl co-treated with the compound co-treated with bisphenol A] results in decreased expression of NR1D1 mRNA (PMID 28433925)
- [Tetrachlorodibenzodioxin co-treated with 2,4,5,2',4',5'-hexachlorobiphenyl co-treated with the compound co-treated with bisphenol A] results in increased expression of NR1D1 mRNA (PMID 32784060)
- [Tetrachlorodibenzodioxin co-treated with 2,4,5,2',4',5'-hexachlorobiphenyl co-treated with the compound co-treated with bisphenol A] results in increased expression of NR1D2 mRNA (PMID 28433925)
- [the compound co-treated with Dibutyl Phthalate co-treated with butylbenzyl phthalate co-treated with 4-nonylphenol co-treated with 4-tert-octylphenol] results in increased expression of NR1H2 mRNA (PMID 28611354)
- [Tetrachlorodibenzodioxin co-treated with bisphenol A co-treated with 2,4,5,2',4',5'-hexachlorobiphenyl co-treated with the compound] inhibits the reaction [Dietary Fats results in increased expression of NR1H2 mRNA] (PMID 23756648)
- [Tetrachlorodibenzodioxin co-treated with bisphenol A co-treated with 2,4,5,2',4',5'-hexachlorobiphenyl co-treated with the compound co-treated with Dietary Fats] results in increased expression of NR1H3 mRNA (PMID 23756648)
- [diethyl phthalate co-treated with the compound co-treated with diisononyl phthalate co-treated with Dibutyl Phthalate co-treated with diisobutyl phthalate co-treated with butylbenzyl phthalate] affects the expression of NR1H4 mRNA (PMID 39150890)
- [Tetrachlorodibenzodioxin co-treated with 2,4,5,2',4',5'-hexachlorobiphenyl co-treated with the compound co-treated with bisphenol A] results in increased expression of NR1H4 mRNA (PMID 28433925)
- [bisphenol A co-treated with Tetrachlorodibenzodioxin co-treated with 2,4,5,2',4',5'-hexachlorobiphenyl co-treated with the compound] affects the reaction [[Dietary Fats co-treated with Sucrose] affects the expression of NR1I2 mRNA] (PMID 25909471)
- the compound binds to and results in increased activity of NR1I2 protein (PMID 33049310)
- Lycopene inhibits the reaction [the compound results in increased expression of NR1I2 mRNA] (PMID 36403809)
- Lycopene inhibits the reaction [the compound results in increased expression of NR1I2 protein] (PMID 36403809)
- the compound binds to and results in increased activity of NR1I3 protein (PMID 18832183)
- the compound inhibits the reaction [Androstane-3,17-diol binds to and results in decreased activity of NR1I3 protein] (PMID 18832183)
- the compound results in increased expression of and results in increased localization of NR1I3 mRNA (PMID 36403809)
- the compound results in increased expression of and results in increased localization of NR1I3 protein (PMID 36403809)
- Lycopene inhibits the reaction [the compound results in increased expression of and results in increased localization of NR1I3 mRNA] (PMID 36403809)
- Lycopene inhibits the reaction [the compound results in increased expression of and results in increased localization of NR1I3 protein] (PMID 36403809)
- [Tetrachlorodibenzodioxin co-treated with 2,4,5,2',4',5'-hexachlorobiphenyl co-treated with the compound co-treated with bisphenol A] results in increased expression of NR1I3 mRNA (PMID 28433925)
- [Tetrachlorodibenzodioxin co-treated with 2,4,5,2',4',5'-hexachlorobiphenyl co-treated with the compound co-treated with bisphenol A] results in decreased expression of NR3C1 mRNA (PMID 32784060)
- [Tetrachlorodibenzodioxin co-treated with 2,4,5,2',4',5'-hexachlorobiphenyl co-treated with the compound co-treated with bisphenol A] affects the expression of NR3C2 mRNA (PMID 32784060)
- [Tetrachlorodibenzodioxin co-treated with 2,4,5,2',4',5'-hexachlorobiphenyl co-treated with the compound co-treated with bisphenol A] results in decreased expression of NR3C2 (PMID 32784060)
- [diethyl phthalate co-treated with the compound co-treated with diisononyl phthalate co-treated with Dibutyl Phthalate co-treated with diisobutyl phthalate co-treated with butylbenzyl phthalate] affects the expression of NR4A1 mRNA (PMID 39150890)
- [diethyl phthalate co-treated with the compound co-treated with diisononyl phthalate co-treated with Dibutyl Phthalate co-treated with diisobutyl phthalate co-treated with butylbenzyl phthalate] affects the expression of NR4A2 mRNA (PMID 39150890)
- [diethyl phthalate co-treated with the compound co-treated with diisononyl phthalate co-treated with Dibutyl Phthalate co-treated with diisobutyl phthalate co-treated with butylbenzyl phthalate] affects the expression of NR4A3 mRNA (PMID 39150890)
- icariin inhibits the reaction [the compound results in decreased expression of NR5A1 mRNA] (PMID 31175881)
- icariin inhibits the reaction [the compound results in decreased expression of NR5A1 protein] (PMID 31175881, 35259346)
- [diethyl phthalate co-treated with the compound co-treated with diisononyl phthalate co-treated with Dibutyl Phthalate co-treated with diisobutyl phthalate co-treated with butylbenzyl phthalate] affects the expression of NRBP2 mRNA (PMID 39150890)
- PPARA protein promotes the reaction [the compound results in decreased expression of NRBP2 mRNA] (PMID 19850644)
- Lycopene inhibits the reaction [the compound results in increased expression of NRF1 mRNA] (PMID 33908429)
- NRG1 protein inhibits the reaction [the compound results in decreased expression of PIK3R1 mRNA] (PMID 35716406)
- NRG1 protein inhibits the reaction [the compound results in decreased phosphorylation of PIK3R1 protein] (PMID 35716406)
- RTKI cpd inhibits the reaction [NRG1 protein inhibits the reaction [the compound results in decreased expression of PIK3R1 mRNA]] (PMID 35716406)
- PPARA protein promotes the reaction [the compound results in increased expression of NSDHL mRNA] (PMID 19850644)
- [Tetrachlorodibenzodioxin co-treated with 2,4,5,2',4',5'-hexachlorobiphenyl co-treated with the compound co-treated with bisphenol A] results in decreased expression of NSDHL mRNA (PMID 28433925)
- [diethyl phthalate co-treated with the compound co-treated with diisononyl phthalate co-treated with Dibutyl Phthalate co-treated with diisobutyl phthalate co-treated with butylbenzyl phthalate] affects the expression of NSG1 mRNA (PMID 39150890)
- PPARA protein promotes the reaction [the compound results in increased expression of NT5DC2 mRNA] (PMID 19850644)
- [diethyl phthalate co-treated with the compound co-treated with diisononyl phthalate co-treated with Dibutyl Phthalate co-treated with diisobutyl phthalate co-treated with butylbenzyl phthalate] affects the expression of NTN4 mRNA (PMID 39150890)
- the compound promotes the reaction [[Streptozocin co-treated with Dietary Fats] results in increased expression of NTRK1 mRNA] (PMID 33484791)
- [Streptozocin co-treated with Dietary Fats co-treated with the compound] results in increased expression of NTRK1 mRNA (PMID 33484791)
- PPARA protein inhibits the reaction [the compound results in increased expression of NUCB1 mRNA] (PMID 19850644)
- [Streptozocin co-treated with the compound] results in increased expression of NUDT17 mRNA (PMID 31606821)
- [diethyl phthalate co-treated with the compound co-treated with diisononyl phthalate co-treated with Dibutyl Phthalate co-treated with diisobutyl phthalate co-treated with butylbenzyl phthalate] affects the expression of NUP210 mRNA (PMID 39150890)

Compound: Diethylhexyl Phthalate (MeSH D004051)
